MNXR207037: reaction in the MetaNetX namespace

Reaction: PMF (MNXM01) [side 1] + Tryptophanyl-Threonyl-Isoleucine (MNXM1560788) [side 1] = PMF (MNXM01) [side 2] + Tryptophanyl-Threonyl-Isoleucine (MNXM1560788) [side 2]
Mass and charge balanced. Transport between compartments.

The same reaction in each source database:
- VMH TRPTHRILEt: h [extracellular] + Tryptophanyl-Threonyl-Isoleucine [extracellular] => h [cytosol] + Tryptophanyl-Threonyl-Isoleucine [cytosol]
